EC 1.3.99.31: phytoene desaturase (lycopene-forming) (BRENDA) (part 1 of 2)
Synonyms: CrtI, crtI-type phytoene desaturase, lycopene synthase, phytoene desaturase
MetaCyc pathways: neurosporene biosynthesis; okenone biosynthesis; spirilloxanthin and 2,2'-diketo-spirilloxanthin biosynthesis; trans-lycopene biosynthesis I
KEGG pathways: Biosynthesis of secondary metabolites; Carotenoid biosynthesis

Misawa, N.; Nakagawa, M.; Kobayashi, K.; Yamano, S.; Izawa, Y.; Nakamura, K.; Harashima, K. Elucidation of the Erwinia uredovora carotenoid biosynthetic pathway by functional analysis of gene products expressed in Escherichia coli (1990), J. Bacteriol., 172, 6704-6712.
Organisms: Pantoea ananatis
Protein: crtI (P21685)
Natural substrates and products: all-trans-zeta-carotene + 2 acceptor -> all-trans-lycopene + 2 reduced acceptor
Names used: CrtI

Stickforth, P.; Sandmann, G. Kinetic variations determine the product pattern of phytoene desaturase from Rubrivivax gelatinosus (2007), Arch. Biochem. Biophys., 461, 235-241.
Organisms: Rubrivivax gelatinosus
Natural substrates and products: 15-cis-phytoene + 3 acceptor -> all-trans-neurosporene + 3 reduced acceptor; 15-cis-phytoene + 4 acceptor -> all-trans-lycopene + 4 reduced acceptor
Cofactors: FAD (added to the reaction mixture)
pH optimum: 8 (assay at)
Temperature optimum: 28 °C (assay at)
Cloning: expression in Escherichia coli. Synthesis of the enzyme by different vectors with high and lower copy numbers or strong and weak promoters results in variable ratios of lycopene and neurosporene formation. The highest amount of enzyme is produced with pUC vectors with high copy number and a strong promoter. This transformant synthesizes the highest lycopene amount. The lowest enzyme concentrations is found with pPEU carrying a weak promoter. In this transformant lycopene formation is minor. With increased enzyme concentration, a proportion of lycopene higher than in Rubrivivax gelatinosus cells can be obtained
Names used: CrtI

Stickforth, P.; Sandmann, G. Structural and kinetics properties of a mutated phytoene desaturase from Rubrivivax gelatinosus with modified product specificity (2011), Arch. Biochem. Biophys., 505, 118-122.
Organisms: Rubrivivax gelatinosus
Natural substrates and products: 15-cis-phytoene + 3 acceptor -> all-trans-neurosporene + 3 reduced acceptor (the enzyme simultaneously catalyzes a three- and four-step desaturation of phytoene producing both neurosporene and lycopene. These carotenes are intermediates for the synthesis of spheroidene and spirilloxanthin, respectively); 15-cis-phytoene + 4 acceptor -> all-trans-lycopene + 4 reduced acceptor (the enzyme simultaneously catalyzes a three- and four-step desaturation of phytoene producing both neurosporene and lycopene. These carotenes are intermediates for the synthesis of spheroidene and spirilloxanthin, respectively)
Substrates and products: 15-cis-phytoene + 3 acceptor -> all-trans-neurosporene + 3 reduced acceptor (the enzyme simultaneously catalyzes a three- and four-step desaturation of phytoene producing both neurosporene and lycopene. The ratio of lycopene to neurosporene of the wild-type enzyme under assay conditions is 88:12 after complementation of CrtI in pUC8(DH5a/pACCrtEBEU/pUCCrtIRg) and 26:74 after complementation of CrtI in pPEU(DH5a/pACCrtEBEU/pPEUCrtIRg). The affinity for neurosporene conversion is poorer than for phytoene conversion. This explains the formation of two desaturation products); 15-cis-phytoene + 4 acceptor -> all-trans-lycopene + 4 reduced acceptor (the enzyme simultaneously catalyzes a three- and four-step desaturation of phytoene producing both neurosporene and lycopene. The ratio of lycopene to neurosporene of the wild-type enzyme under assay conditions is 88:12 after complementation of CrtI in pUC8(DH5a/pACCrtEBEU/pUCCrtIRg) and 26:74 after complementation of CrtI in pPEU(DH5a/pACCrtEBEU/pPEUCrtIRg). The affinity for neurosporene conversion is poorer than for phytoene conversion. This explains the formation of two desaturation products)
Cofactors: FAD (added to the reaction mixture)
KM: 4.8 mM for 15-cis-phytoene (pH 8, 28°C, mutant enzyme L208F (complementation of CrtI in pPEU (DH5a/pACCrtEBEU/pPEUCrtIRg))); 14.8 mM for 15-cis-phytoene (pH 8, 28°C, wild-type enzyme); 17.1 mM for 15-cis-phytoene (pH 8, 28°C, mutant enzyme L208P (complementation of CrtI in pUC8 (DH5a/pACCrtEBEU/pUCCrtIRg))); 33.1 mM for all-trans-neurosporene (pH 8, 28°C, wild-type enzyme); 41.7 mM for all-trans-neurosporene (pH 8, 28°C, mutant enzyme (complementation of CrtI in pUC8 (DH5a/pACCrtEBEU/pUCCrtIRg))); 65.8 mM for all-trans-neurosporene (pH 8, 28°C, mutant enzyme L208F (complementation of CrtI in pPEU (DH5a/pACCrtEBEU/pPEUCrtIRg)))
Function: physiological function (the enzyme simultaneously catalyzes a three- and four-step desaturation of phytoene producing both neurosporene and lycopene. These carotenes are intermediates for the synthesis of spheroidene and spirilloxanthin, respectively)
Variants: L153P/L278P (increased formation of neurosporene compared to wild-type enzyme. The ratio of lycopene to neurosporene of the wild-type enzyme under assay conditions is 88:12 after complementation of CrtI in pUC8(DH5a/pACCrtEBEU/pUCCrtIRg), the ratio of the mutant enzyme is 12:88); L208F (increased formation of lycopene compared to wild-type enzyme. The ratio of lycopene to neurosporene of the wild-type enzyme under assay conditions is 26:74 after complementation of CrtI in pPEU(DH5a/pACCrtEBEU/pPEUCrtIRg), the ratio of the mutant enzyme is 89:11); L208P (increased formation of neurosporene compared to wild-type enzyme. The ratio of lycopene to neurosporene of the wild-type enzyme under assay conditions is 88:12 after complementation of CrtI in pUC8(DH5a/pACCrtEBEU/pUCCrtIRg), the ratio of the mutant enzyme is 3:97); two different mutation libraries for the crtI gene are constructed to screen for modified enzymes which synthesize almost exclusively either neurosporene or lycopene. The resulting mutants carry between one and four amino acid exchanges and at least one of them affects the secondary protein structure by shortening or extending one of the helices. A prominent amino acid which is exchanged in the neurosporene or lycopene-forming desaturase is leucine 208. Enzyme kinetic studies are carried out with the L208 modified desaturase and the specificities for phytoene and neurosporene as substrates determined. Higher and lower values correlate well with the higher or lower potential for the synthesis of lycopene from neurosporene. TopPred analysis of the mutations of L208 indicate that the location is in a highly hydrophobic membrane-integrated region which is a good candidate for the substrate-binding site of the desaturase; T256M/D355GL424P (increased formation of neurosporene compared to wild-type enzyme. The ratio of lycopene to neurosporene of the wild-type enzyme under assay conditions is 88:12 after complementation of CrtI in pUC8(DH5a/pACCrtEBEU/pUCCrtIRg), the ratio of the mutant enzyme is 0:100); Y44C/D53G/P134L/V395A (increased formation of neurosporene compared to wild-type enzyme. The ratio of lycopene to neurosporene of the wild-type enzyme under assay conditions is 88:12 after complementation of CrtI in pUC8(DH5a/pACCrtEBEU/pUCCrtIRg), the ratio of the mutant enzyme is 3:97)
pH optimum: 8 (assay at)
Temperature optimum: 28 °C (assay at)
Cloning: expression in Escherichia coli
Names used: CrtI

Fraser, P.D.; Misawa, N.; Linden, H.; Yamano, S.; Kobayashi, K.; Sandmann, G. Expression in Escherichia coli, purification, and reactivation of the recombinant Erwinia uredovora phytoene desaturase (1992), J. Biol. Chem., 267, 19891-19895.
Organisms: Pantoea ananatis
Protein: crtI (P21685)
Natural substrates and products: 15-cis-phytoene + 4 acceptor -> all-trans-lycopene + 4 reduced acceptor (overall reaction. all-trans-Lycopene is the principal desaturase product constituting 60% of the total reaction products. The desaturase intermediates all-trans-phytofluene and all-trans-zeta-carotene are also detected and constitute 27 and 12% of the total desaturase products formed); all-trans-neurosporene + acceptor -> all-trans-lycopene + reduced acceptor; all-trans-phytofluene + 3 acceptor -> all-trans-lycopene + 3 reduced acceptor; all-trans-zeta-carotene + 2 acceptor -> all-trans-lycopene + 2 reduced acceptor
Cofactors: FAD (involved in desaturation. FAD is a dissociable moiety and not covalently bound to the enzyme)
Inhibitors (-): NAD+; NADP+
Function: physiological function (the enzyme is involved in carotenoid biosynthesis)
Localisation: membrane
Subunits: x * 56200, SDS-PAGE
Molecular weight: 56200 Da (x * 56200, SDS-PAGE)
pH optimum: 8 (assay at)
Cloning: expression in Escherichia coli
Names used: CrtI

Harada, J.; Nagashima, K.V.; Takaichi, S.; Misawa, N.; Matsuura, K.; Shimada, K. Phytoene desaturase, CrtI, of the purple photosynthetic bacterium, Rubrivivax gelatinosus, produces both neurosporene and lycopene (2001), Plant Cell Physiol., 42, 1112-1118.
Organisms: Rubrivivax gelatinosus
Natural substrates and products: 15-cis-phytoene + 3 acceptor -> all-trans-neurosporene + 3 reduced acceptor; 15-cis-phytoene + 4 acceptor -> all-trans-lycopene + 4 reduced acceptor
Function: malfunction (a mutant of Rubrivivax gelatinosus lacking the crtI gene produces only phytoene, indicating that this organism has no other phytoene desaturases. When the crtI deletion mutant is complemented by the three-step phytoene desaturase of Rhodobacter capsulatus, spirilloxanthin and its precursors are not synthesized, although spheroidene and OH-spheroidene are accumulated); physiological function (the enzyme simultaneously catalyzes a three- and four-step desaturation of phytoene producing both neurosporene and lycopene)
Cloning: expression in Escherichia coli

Wang, G.S.; Grammel, H.; Abou-Aisha, K.; Saegesser, R.; Ghosh, R. High-level production of the industrial product lycopene by the photosynthetic bacterium Rhodospirillum rubrum (2012), Appl. Environ. Microbiol., 78, 7205-7215.
Organisms: Rhodospirillum rubrum, Rhodospirillum rubrum S1
Protein: gene crtI [Rhodospirillum rubrum, Rhodospirillum rubrum S1]
Natural substrates and products: 15-cis-phytoene + acceptor -> all-trans-phytofluene + reduced acceptor [Rhodospirillum rubrum, Rhodospirillum rubrum S1]; all-trans-neurosporene + acceptor -> all-trans-lycopene + reduced acceptor [Rhodospirillum rubrum, Rhodospirillum rubrum S1]; all-trans-phytofluene + acceptor -> all-trans-zeta-carotene + reduced acceptor [Rhodospirillum rubrum, Rhodospirillum rubrum S1]; all-trans-zeta-carotene + acceptor -> all-trans-neurosporene + reduced acceptor [Rhodospirillum rubrum, Rhodospirillum rubrum S1]
Function: metabolism (CrtI produces lycopene exclusively as an end product, not as an intermediate in spirilloxanthin, carotenoid biosynthesis pathway in Rhodospirillum rubrum, overview) [Rhodospirillum rubrum]; physiological function (in vivo, lycopene is incorporated into the light-harvesting complex 1 as efficiently as the methoxylated carotenoids spirilloxanthin (in the wild-type) and 3,4,3',4'-tetrahydrospirilloxanthin (in a crtD mutant), both under semiaerobic, chemoheterotrophic, and photosynthetic, anaerobic conditions, quantitative growth experiments, overview) [Rhodospirillum rubrum]
Variants: construction of the lycopene-producing mutant, SLYC18, and analysis of mutant strains SLYC18 and ST4, mutated in crtC and crt D or crtC genes, respectively, and quantitative analysis of their carotenoid spectrum as well as light harvesting LH1 complex, functional complementation, overview. The crtC crtD deletion mutant produces lycopene exclusively as a final product [Rhodospirillum rubrum]
Cloning: gene crtI, cloning of cluster crtCDEF [Rhodospirillum rubrum]
Names used: CrtI [Rhodospirillum rubrum]

Araya-Garay, J.M.; Feijoo-Siota, L.; Rosa-dos-Santos, F.; Veiga-Crespo, P.; Villa, T.G. Construction of new Pichia pastoris X-33 strains for production of lycopene and beta-carotene (2012), Appl. Microbiol. Biotechnol., 93, 2483-2492.
Organisms: Pantoea ananatis
Protein: crtI (P21685) (gene crtI)
Natural substrates and products: 15-cis-phytoene + acceptor -> all-trans-phytofluene + reduced acceptor; all-trans-neurosporene + acceptor -> all-trans-lycopene + reduced acceptor; all-trans-phytofluene + acceptor -> all-trans-zeta-carotene + reduced acceptor; all-trans-zeta-carotene + acceptor -> all-trans-neurosporene + reduced acceptor
Function: metabolism (the enzyme is involved catalyzing several steps in the beta-carotene biosynthetic pathway via phytoene, zeta-carotene, and lycopene, overview)
Variants: enzyme modification by site-directed mutagenesis, overview
Cloning: gene crtI, recombinant coexpression of genes crtE, crtB, and crtI from Erwinia uredovora and of crtL from Ficus carica in Pichia pastoris X-33 strains for large-scale biosynthesis of carotenoids, subcloning of crtI in Escherichhia coli strain TOP10
Names used: CrtI; phytoene desaturase

Zhang, J.; Lu, L.; Yin, L.; Xie, S.; Xiao, M. Carotenogenesis gene cluster and phytoene desaturase catalyzing both three- and four-step desaturations from Rhodobacter azotoformans (2012), FEMS Microbiol. Lett., 333, 138-145.
Organisms: Cereibacter azotoformans, Cereibacter azotoformans CGMCC 6086
Protein: G3FHJ1 (gene crtI) [Cereibacter azotoformans, Cereibacter azotoformans CGMCC 6086]
Natural substrates and products: 15-cis-phytoene + acceptor -> all-trans-phytofluene + reduced acceptor [Cereibacter azotoformans]; all-trans-neurosporene + acceptor -> all-trans-lycopene + reduced acceptor [Cereibacter azotoformans]; all-trans-phytofluene + acceptor -> all-trans-zeta-carotene + reduced acceptor [Cereibacter azotoformans]; all-trans-zeta-carotene + acceptor -> all-trans-neurosporene + reduced acceptor [Cereibacter azotoformans]; at higher concentrations, phytoene is the preferred substrate for CrtI, and neurosporene is produced as the major desaturation product, EC 1.3.99.28. At lower phytoene concentrations, neurosporene can be further desaturated by CrtI to produce lycopene [Cereibacter azotoformans]
Function: Rhodobacter azotoformans contains a carotenogenesis gene cluster with an unusual organization and a phytoene desaturase catalyzing both three- and four-step desaturations. CrtI from Rhodobacter azotoformans CGMCC 6086 can produce three-step desaturated neurosporene and four-step desaturated lycopene as major products, see also EC 1.3.99.28, together with small amounts of five-step desaturated 3,4-didehydrolycopene, EC 1.3.99.30 [Cereibacter azotoformans]
Subunits: x * 57000, recombinant CrtI, SDS-PAGE [Cereibacter azotoformans]
Molecular weight: 57000 Da (x * 57000, recombinant CrtI, SDS-PAGE) [Cereibacter azotoformans]
pH optimum: 7.9 (assay at) [Cereibacter azotoformans]
Temperature optimum: 30 °C (assay at) [Cereibacter azotoformans]
Cloning: gene crtI, cloning of the crt gene cluster crtCDEF, expression of His-tagged enzyme in Escherichia coli strain BL21(DE3) [Cereibacter azotoformans]
Purification: His-tagged enzyme from Escherichia coli strain BL21(DE3) by nickel affinity chromatography [Cereibacter azotoformans]
Names used: CrtI [Cereibacter azotoformans]; phytoene desaturase [Cereibacter azotoformans]

Schaub, P.; Yu, Q.; Gemmecker, S.; Poussin-Courmontagne, P.; Mailliot, J.; McEwen, A.G.; Ghisla, S.; Al-Babili, S.; Cavarelli, J.; Beyer, P. On the structure and function of the phytoene desaturase CRTI from Pantoea ananatis, a membrane-peripheral and FAD-dependent oxidase/isomerase (2012), PLoS ONE, 7, e39550.
Organisms: Pantoea ananatis
Natural substrates and products: 15-cis-phytoene + FAD -> all-trans-phytofluene + FADH2; all-trans-neurosporene + FAD -> all-trans-lycopene + FADH2; all-trans-phytofluene + FAD -> all-trans-zeta-carotene + FADH2; all-trans-zeta-carotene + FAD -> all-trans-neurosporene + FADH2
Cofactors: FAD (CRTI utilizes FAD as the sole redox-active cofactor, binding kinetics and structure analysis, molecular docking, overview. Oxygen, replaceable by quinones in its absence, is needed as the terminal electron acceptor. FAD, besides its catalytic role also displays a structural function by enabling the formation of enzymatically active CRTI membrane associates); no activity with FMN, NAD+, and NADP+
KM: 0.0176 mM for 15-cis-phytoene (recombinant His6-tagged enzyme, pH and temperature not specified in the publication)
Function: evolution (CRTI-type phytoene desaturases prevailing in bacteria and fungi can form lycopene directly from phytoene while plants employ two distinct desaturases and two cis-tans isomerases for the same purpose); physiological function (CRTI is a membrane-peripheral oxidoreductase which utilizes FAD as the sole redox-active cofactor. Oxygen, replaceable by quinones in its absence, is needed as the terminal electron acceptor. FAD, besides its catalytic role also displays a structural function by enabling the formation of enzymatically active CRTI membrane associates. Under anaerobic conditions the enzyme can act as a carotene cis-trans isomerase. In silico-docking experiments yielded information on substrate binding sites, potential catalytic residues and is in favor of single half-site recognition of the symmetrical C40 hydrocarbon substrate)
Localisation: membrane (membrane-peripheral enzyme, phosphatidyl-choline liposome membranes)
Cloning: gene crtI, recombinant expression of His6-tagged enzyme in Escherichia coli
Purification: recombinant His6-tagged enzyme from Escherichia coli by nickel affinity cromatography and gel filtration
Names used: CrtI; crtI-type phytoene desaturase; phytoene desaturase

Chi, S.C.; Mothersole, D.J.; Dilbeck, P.; Niedzwiedzki, D.M.; Zhang, H.; Qian, P.; Vasilev, C.; Grayson, K.J.; Jackson, P.J.; Martin, E.C.; Li, Y.; Holten, D.; Neil Hunter, C. Assembly of functional photosystem complexes in Rhodobacter sphaeroides incorporating carotenoids from the spirilloxanthin pathway (2015), Biochim. Biophys. Acta, 1847, 189-201 .
Organisms: Pantoea agglomerans
Application: synthesis (swapping the native three-step CrtI in Rhodobacter sphaeroides, EC 1.3.99.28, for the four-step Pantoea agglomerans enzyme reroutes carotenoid biosynthesis and culminates in the production of 2,2'-diketo-spirilloxanthin under semi-aerobic conditions. Premature termination of this pathway by inactivating crtC or crtD produces strains with lycopene or rhodopin as major carotenoids. All of the spirilloxanthin series carotenoids are accepted by the assembly pathways for light-harvesting 2 complex and reaction centre-light-harvesting 1-PufX complexes)
Names used: CrtI

Li, C.; Zhang, N.; Song, J.; Wei, N.; Li, B.; Zou, H.; Han, X. A single desaturase gene from red yeast Sporidiobolus pararoseus is responsible for both four- and five-step dehydrogenation of phytoene (2016), Gene, 590, 169-176 .
Organisms: Sporidiobolus pararoseus, Sporidiobolus pararoseus CGMCC 2.5280
Protein: A0A0K0QVD9 (bifunctional enzyme, catalyzes both reactions of EC 1.3.99.30 and EC 1.3.99.31) [Sporidiobolus pararoseus, Sporidiobolus pararoseus CGMCC 2.5280]
Substrates and products: catalyzes both enzymatic conversion of phytoene to lycopene (fourth step product) and 3,4-didehydrolycopene (fifth step product), reactions of EC 1.3.99.30 and EC 1.3.99.31, respectively; products: (not stated) [Sporidiobolus pararoseus, Sporidiobolus pararoseus CGMCC 2.5280]
Function: physiological function the expression product of crtI is essential for phytoene conversion to lycopene and 3,4-didehydrolycopene [Sporidiobolus pararoseus]
Subunits: x * 62280, calculated [Sporidiobolus pararoseus]
pI: calculated 7.3 [Sporidiobolus pararoseus]
Cloning: expression in Escherichia coli [Sporidiobolus pararoseus]
Names used: CrtI [Sporidiobolus pararoseus]

Bolshakov, M.; Ashikhmin, A.; Makhneva, Z.; Moskalenko, A. Effect of illumination intensity and inhibition of carotenoid biosynthesis on assembly of peripheral light-harvesting complexes in purple sulfur bacteria Allochromatium vinosum ATCC 17899 (2016), Microbiology, 85, 420-429 .
Organisms: Allochromatium vinosum, Allochromatium vinosum ATCC 17899
Substrates and products: enzyme catalyzes lycopene formation in in four steps from phytoeneto phytofluene to zeta-carotene to neurosporene to lycopene, with 100% efficiency of formation of the end product [Allochromatium vinosum, Allochromatium vinosum ATCC 17899]
Inhibitors (-): Diphenylamine (at an illumination of 1200 lx, cells grow slowly at diphenylamine concentrations not exceeding 53 microM, while at illumination of 500 lx they can grow at 71 microM diphenylamine. Independent of illumination level, the inhibitor impairs the functioning of phytoene synthetase and of phytoene desaturase, which results in formation of neurosporene hydroxy derivatives and zeta-carotene) [Allochromatium vinosum]

Ukibe, K.; Hashida, K.; Yoshida, N.; Takagi, H. Metabolic engineering of Saccharomyces cerevisiae for astaxanthin production and oxidative stress tolerance (2009), Appl. Environ. Microbiol., 75, 7205-7211 .
Organisms: Phaffia rhodozyma, Phaffia rhodozyma ATCC 24202
Protein: crtI (O13506) [Phaffia rhodozyma, Phaffia rhodozyma ATCC 24202]
Cloning: overexpression in Saccharomyces cerevisiae. Yeast cells expressing CrtI, CrtYB, and CrtS from Xanthophyllomyces dendrorhous accumulate beta-carotene but not astaxanthin [Phaffia rhodozyma]
Names used: CrtI [Phaffia rhodozyma]; lycopene synthase [Phaffia rhodozyma]; phytoene desaturase [Phaffia rhodozyma]

Namitha, K.; Negi, P. Transformation of tomato cv. Arka Ahuti (Solanum lycopersicum L.) with phytoene desaturase (CrtI) and lycopene beta-cyclase (CrtY) genes increases carotenoid content and antioxidant potential (2018), J. Plant Biochem. Biotechnol., 27, 68-77 .
Organisms: Pantoea agglomerans
Protein: Q206M4 (Erwinia herbicola or Pantoea agglomerans)
Natural substrates and products: 15-cis-phytoene + acceptor -> all-trans-phytofluene + reduced acceptor; all-trans-neurosporene + acceptor -> all-trans-lycopene + reduced acceptor; all-trans-phytofluene + acceptor -> all-trans-zeta-carotene + reduced acceptor; all-trans-zeta-carotene + acceptor -> all-trans-neurosporene + reduced acceptor
Variants: transformation of Solanum lycopersicum cv. Arka Ahuti with phytoene desaturase (CrtI) and lycopene beta-cyclase (CrtY) genes increases carotenoid content and antioxidant potential. coexpression of genes CrtI and CrtY, the latter encoding lycopene beta-cyclase, in transgenic tomato fruits, the method used is agroinjection of tomato fruits, a method of directly injecting Agrobacterium containing transgenes into fruits. The lycopene and beta-carotene content in green house grown tomatoes show a gradual increase from BR3 to BR7 stage, whereas in open-field grown tomatoes, the gradual increase is observed from BR3 to BR10 stage. Comparison of total antioxidant capacity of control and transformed tomatoes evaluated by phosphomolybdenum methodreveals higher total antioxidant capacity in the hydrophilic and lipophilic hexane as well as lipophilic acetone extracts in tomatoes with enhanced carotene content (CrtI and CrtY) fruits as compared to control tomato samples (GHC and OC), phenotypes, overview
Cloning: gene crtI, recombinant expression of the enzyme driven by 35S promoter in via Agrobacterium tumefaciens strain GV 3101 containing binary vector pRI 101(I) in fruits of Solanum tuberosum, coexpression of genes CrtI and CrtY, the latter encoding lycopene beta-cyclase, in transgenic tomato fruits, the method used is agroinjection of tomato fruits, a method of directly injecting Agrobacterium containing transgenes into fruits
Names used: CrtI; phytoene desaturase

Ding, B.Y.; Niu, J.; Shang, F.; Yang, L.; Chang, T.Y.; Wang, J.J. Characterization of the geranylgeranyl diphosphate synthase gene in Acyrthosiphon pisum (Hemiptera Aphididae) and its association with carotenoid biosynthesis (2019), Front. Physiol., 10, 1398 .
Organisms: Blakeslea trispora, Mycolicibacterium aurum, Pantoea agglomerans, Pantoea ananatis, Rhodospirillum rubrum, Rhodospirillum rubrum ATCC 11170, Rhodospirillum rubrum ATH 1.1.1, Rhodospirillum rubrum DSM 467, Rhodospirillum rubrum LMG 4362, Rhodospirillum rubrum NCIMB 8255, Rhodospirillum rubrum S1
Protein: carB (Q67GI0) (Choanephora trispora) [Blakeslea trispora]; crtI (Q9K566) (Mycobacterium aurum) [Mycolicibacterium aurum]; E9LFG2 (Erwinia herbicola or Pantoea agglomerans) [Pantoea agglomerans]; crtI (P21685) (Erwinia uredovora) [Pantoea ananatis]; Rru_A0493 (Q2RX47) [Rhodospirillum rubrum, Rhodospirillum rubrum ATCC 11170, Rhodospirillum rubrum ATH 1.1.1, Rhodospirillum rubrum DSM 467, Rhodospirillum rubrum LMG 4362, Rhodospirillum rubrum NCIMB 8255, Rhodospirillum rubrum S1]
Natural substrates and products: 15-cis-phytoene + acceptor -> all-trans-phytofluene + reduced acceptor [Pantoea ananatis, Blakeslea trispora, Mycolicibacterium aurum, Rhodospirillum rubrum, Pantoea agglomerans, Rhodospirillum rubrum S1, Rhodospirillum rubrum NCIMB 8255, Rhodospirillum rubrum ATH 1.1.1, Rhodospirillum rubrum ATCC 11170, Rhodospirillum rubrum LMG 4362, Rhodospirillum rubrum DSM 467]; all-trans-neurosporene + acceptor -> all-trans-lycopene + reduced acceptor [Pantoea ananatis, Blakeslea trispora, Mycolicibacterium aurum, Rhodospirillum rubrum, Pantoea agglomerans, Rhodospirillum rubrum S1, Rhodospirillum rubrum NCIMB 8255, Rhodospirillum rubrum ATH 1.1.1, Rhodospirillum rubrum ATCC 11170, Rhodospirillum rubrum LMG 4362, Rhodospirillum rubrum DSM 467]; all-trans-phytofluene + acceptor -> all-trans-zeta-carotene + reduced acceptor [Pantoea ananatis, Blakeslea trispora, Mycolicibacterium aurum, Rhodospirillum rubrum, Pantoea agglomerans, Rhodospirillum rubrum S1, Rhodospirillum rubrum NCIMB 8255, Rhodospirillum rubrum ATH 1.1.1, Rhodospirillum rubrum ATCC 11170, Rhodospirillum rubrum LMG 4362, Rhodospirillum rubrum DSM 467]; all-trans-zeta-carotene + acceptor -> all-trans-neurosporene + reduced acceptor [Pantoea ananatis, Blakeslea trispora, Mycolicibacterium aurum, Rhodospirillum rubrum, Pantoea agglomerans, Rhodospirillum rubrum S1, Rhodospirillum rubrum NCIMB 8255, Rhodospirillum rubrum ATH 1.1.1, Rhodospirillum rubrum ATCC 11170, Rhodospirillum rubrum LMG 4362, Rhodospirillum rubrum DSM 467]
KM: classical Michaelis-Menten kinetic model [Pantoea ananatis, Blakeslea trispora, Mycolicibacterium aurum, Rhodospirillum rubrum, Pantoea agglomerans]
Function: evolution (the enzyme belongs to the CrtI family of enzymes, analysis of the phylogenetic tree of a subset of phytoene desaturases from the CrtI family, overview. Recombinant expression of eight codon optimized CrtI enzymes from different clades in a bacterial system reveals that three CrtI enzymes can catalyse up to six desaturations, forming tetradehydrolycopene. Existence of characteristic patterns of desaturated molecules associated with various CrtI clades. Variations in the reaction rates and binding constants can explain the various carotene patterns observed. Relationship between genetic and functional evolution of certain CrtI enzymes, overview) [Pantoea ananatis, Blakeslea trispora, Mycolicibacterium aurum, Rhodospirillum rubrum]; evolution (the enzyme belongs to the CrtI family of enzymes, analysis of the phylogenetic tree of a subset of phytoene desaturases from the CrtI family, overview. Recombinant expression of eight codon optimized CrtI enzymes from different clades in a bacterial system reveals that three CrtI enzymes can catalyse up to six desaturations, formingtetradehydrolycopene. Existence of characteristic patterns of desaturated molecules associated with various CrtI clades. Variations in the reaction rates and binding constants can explain the various carotene patterns observed. Relationship between genetic and functional evolution of certain CrtI enzymes, overview) [Pantoea agglomerans]; metabolism (carotenoid biosynthesis starts with the symmetrical condensation of two geranylgeranyl diphosphate molecules, forming phytoene. A series of successive desaturation reactions convert phytoene into phytofluene, zeta-carotene, neurosporene, lycopene. These desaturation reactions can be accomplished by a single enzyme (poly-trans pathway) or through a cascade of different enzymes (poly-cis pathway). In algae and plants, four different enzymes are necessary to form the final product (all-trans-lycopene). The phytoene and the zeta-carotene desaturases (PDS and ZDS, respectively) add double bonds in the cis-conformation. ZISO (zeta-carotene isomerase) and CRTISO (prolycopene isomerase) convert the cis-carotenes into di-cis-zeta-carotene and all-trans-lycopene, respectively. By contrast to other phytoene desaturases, CrtI are versatile enzymes classified into four enzymatic subgroups (EC 1.3.99.28, EC 1.3.99.29, EC 1.3.99.30, and EC 1.3.99.31) based on the last product they presumably produce (from zeta-carotene to didehydrolycopene). Carotene diversity can be further expanded in later steps with the addition of one or two rings by lycopene cyclases, thereby producing an extensive variety of symmetrical or asymmetrical cyclised carotenes, such as beta-zeacarotene, dehydro-beta-carotene, gamma-carotene, beta-carotene, and the fungi-specific torulene. When expressed in heterologous hosts, CrtI enzymes exhibit distinct desaturation patterns, CrtI enzyme activities may depend on the experimental conditions and thus be inconsistent with the patterns generated in the natural host. Pantoea ananatis CrtI produces lycopene in vivo, but also tetradehydrolycopene in vitro) [Pantoea ananatis]; metabolism (carotenoid biosynthesis starts with the symmetrical condensation of two geranylgeranyl diphosphate molecules, forming phytoene. A series of successive desaturation reactions convert phytoene into phytofluene, zeta-carotene, neurosporene, lycopene. These desaturation reactions can be accomplished by a single enzyme (poly-trans pathway) or through a cascade of different enzymes (poly-cis pathway). In algae and plants, four different enzymes are necessary to form the final product (all-trans-lycopene). The phytoene and the zeta-carotene desaturases (PDS and ZDS, respectively) add double bonds in the cis-conformation. ZISO (zeta-carotene isomerase) and CRTISO (prolycopene isomerase) convert the cis-carotenes into di-cis-zeta-carotene and all-trans-lycopene, respectively. By contrast to other phytoene desaturases, CrtI are versatile enzymes classified into four enzymatic subgroups (EC 1.3.99.28, EC 1.3.99.29, EC 1.3.99.30, and EC 1.3.99.31) based on the last product they presumably produce (from zeta-carotene to didehydrolycopene). Carotene diversity can be further expanded in later steps with the addition of one or two rings by lycopene cyclases, thereby producing an extensive variety of symmetrical or asymmetrical cyclised carotenes, such as beta-zeacarotene, dehydro-beta-carotene, gamma-carotene, beta-carotene, and the fungi-specific torulene. When expressed in heterologous hosts, CrtI enzymes exhibit distinct desaturation patterns, CrtI enzyme activities may depend on the experimental conditions and thus be inconsistent with the patterns generated in the natural host. Mycolicibacterium aurum CrtI produces lycopene in vivo and in vitro) [Mycolicibacterium aurum]
Function: metabolism (carotenoid biosynthesis starts with the symmetrical condensation of two geranylgeranyl diphosphate molecules, forming phytoene. A series of successive desaturation reactions convert phytoene into phytofluene, zeta-carotene, neurosporene, lycopene. These desaturation reactions can be accomplished by a single enzyme (poly-trans pathway) or through a cascade of different enzymes (poly-cis pathway). In algae and plants, four different enzymes are necessary to form the final product (all-trans-lycopene). The phytoene and the zeta-carotene desaturases (PDS and ZDS, respectively) add double bonds in the cis-conformation. ZISO (zeta-carotene isomerase) and CRTISO (prolycopene isomerase) convert the cis-carotenes into di-cis-zeta-carotene and all-trans-lycopene, respectively. By contrast to other phytoene desaturases, CrtI are versatile enzymes classified into four enzymatic subgroups (EC 1.3.99.28, EC 1.3.99.29, EC 1.3.99.30, and EC 1.3.99.31) based on the last product they presumably produce (from zeta-carotene to didehydrolycopene). Carotene diversity can be further expanded in later steps with the addition of one or two rings by lycopene cyclases, thereby producing an extensive variety of symmetrical or asymmetrical cyclised carotenes, such as beta-zeacarotene, dehydro-beta-carotene, gamma-carotene, beta-carotene, and the fungi-specific torulene. When expressed in heterologous hosts, CrtI enzymes exhibit distinct desaturation patterns, CrtI enzyme activities may depend on the experimental conditions and thus be inconsistent with the patterns generated in the natural host. Rhodospirillum rubrum CrtI produces lycopene in vivo and in vitro) [Rhodospirillum rubrum]; metabolism (carotenoid biosynthesis starts with the symmetrical condensation of two geranylgeranyl diphosphate molecules, forming phytoene. A series of successive desaturation reactions convert phytoene into phytofluene, zeta-carotene, neurosporene, lycopene. These desaturation reactions can be accomplished by a single enzyme (poly-trans pathway) or through a cascade of different enzymes (poly-cis pathway). In algae and plants, four different enzymes are necessary to form the final product (all-trans-lycopene). The phytoene and the zeta-carotene desaturases (PDS and ZDS, respectively) add double bonds in the cis-conformation. ZISO (zeta-carotene isomerase) and CRTISO (prolycopene isomerase) convert the cis-carotenes into di-cis-zeta-carotene and all-trans-lycopene, respectively. By contrast to other phytoene desaturases, CrtI are versatile enzymes classified into four enzymatic subgroups (EC 1.3.99.28, EC 1.3.99.29, EC 1.3.99.30, and EC 1.3.99.31) based on the last product they presumably produce (from zeta-carotene to didehydrolycopene). Carotene diversity can be further expanded in later steps with the addition of one or two rings by lycopene cyclases, thereby producing an extensive variety of symmetrical or asymmetrical cyclised carotenes, such as beta-zeacarotene, dehydro-beta-carotene, gamma-carotene, beta-carotene, and the fungi-specific torulene. When expressed in heterologous hosts, CrtI enzymes exhibit distinct desaturation patterns, CrtI enzyme activities may depend on the experimental conditions and thus be inconsistent with the patterns generated in the natural host. Blakeslea trispora CrtI produces lycopene in vivo and in vitro, but also didehydrolycopene in vivo (see also EC 1.3.99.30)) [Blakeslea trispora]; metabolism (carotenoid biosynthesis starts with the symmetrical condensation of two geranylgeranyl diphosphate molecules, forming phytoene. A series of successive desaturation reactions convert phytoene into phytofluene, zeta-carotene, neurosporene, lycopene. These desaturation reactions can be accomplished by a single enzyme (poly-trans pathway) or through a cascade of different enzymes (poly-cis pathway). In algae and plants, four different enzymes are necessary to form the final product (all-trans-lycopene). The phytoene and the zeta-carotene desaturases (PDS and ZDS, respectively) add double bonds in the cis-conformation. ZISO (zeta-carotene isomerase) and CRTISO (prolycopene isomerase) convert the cis-carotenes into di-cis-zeta-carotene and all-trans-lycopene, respectively. By contrast to other phytoene desaturases, CrtI are versatile enzymes classified into four enzymatic subgroups (EC 1.3.99.28, EC 1.3.99.29, EC 1.3.99.30, and EC 1.3.99.31) based on the last product they presumably produce (from zeta-carotene to didehydrolycopene). Carotene diversity can be further expanded in later steps with the addition of one or two rings by lycopene cyclases, thereby producing an extensive variety of symmetrical or asymmetrical cyclised carotenes, such as beta-zeacarotene, dehydro-beta-carotene, gamma-carotene, beta-carotene, and the fungi-specific torulene. When expressed in heterologous hosts, CrtI enzymes exhibit distinct desaturation patterns, CrtI enzyme activities may depend on the experimental conditions and thus be inconsistent with the patterns generated in the natural host. Enterobacter agglomerans CrtI produces lycopene in vivo and in vitro, but also tetradehydrolycopene in vitro) [Pantoea agglomerans]
Function: comparison of the natural evolution and kinetic properties of selected CrtI enzymes expressed and assayed under standardised conditions. Potentially all CrtI enzymes can catalyse desaturation reactions that progress beyond the already observed end-products and the pattern of products formed originates from variations in the reaction rates rather than affinity constants [Pantoea ananatis, Blakeslea trispora, Mycolicibacterium aurum, Rhodospirillum rubrum, Pantoea agglomerans]
Localisation: membrane [Blakeslea trispora, Mycolicibacterium aurum, Rhodospirillum rubrum, Pantoea agglomerans]; membrane (CrtI from Pantoea ananas associates spontaneously to liposomal membranes but no membrane-spanning region per se is evidenced, suggesting a monotopic binding to membranes) [Pantoea ananatis]